MNXR130185: NADH peroxidase

Reaction: beta-NGD (MNXM167315) + 2 H2O (WATER) = beta-NGDH (MNXM167316) + H2O2 (MNXM732620)
Not balanced or not checked.
EC numbers: 1.11.1.1 (NADH peroxidase)

The same reaction in each source database:
- SABIO-RK 10965: H+ + H2O2 + beta-NGDH = 2 H2O + beta-NGD+
